RHEA:22008: homoserine O-succinyltransferase

Enzyme classification: EC 2.3.1.46, homoserine O-succinyltransferase
Equation: L-homoserine + succinyl-CoA = O-succinyl-L-homoserine + CoA
Left side:
- L-homoserine [L-homoserine zwitterion]: CHEBI:57476; formula C4H9NO3, charge 0; SMILES [NH3+][C@@H](CCO)C(=O)[O-]
- succinyl-CoA [succinyl-CoA(5−)]: CHEBI:57292; formula C25H35N7O19P3S, charge -5; SMILES CC(C)(COP(=O)([O-])OP(=O)([O-])OC[C@H]1O[C@@H](n2cnc3c(N)ncnc32)[C@H](O)[C@@H]1OP(=O)([O-])[O-])[C@@H](O)C(=O)NCCC(=O)NCCSC(=O)CCC(=O)[O-]
Right side:
- O-succinyl-L-homoserine [O-succinyl-L-homoserinate(1−)]: CHEBI:57661; formula C8H12NO6, charge -1; SMILES [NH3+][C@@H](CCOC(=O)CCC(=O)[O-])C(=O)[O-]
- CoA [coenzyme A(4−)]: CHEBI:57287; formula C21H32N7O16P3S, charge -4; SMILES CC(C)(COP(=O)([O-])OP(=O)([O-])OC[C@H]1O[C@@H](n2cnc3c(N)ncnc32)[C@H](O)[C@@H]1OP(=O)([O-])[O-])[C@@H](O)C(=O)NCCC(=O)NCCS
Reaction SMILES (left to right): [NH3+][C@@H](CCO)C(=O)[O-].CC(C)(COP(=O)([O-])OP(=O)([O-])OC[C@H]1O[C@@H](N2C=NC3=C2N=CN=C3N)[C@H](O)[C@@H]1OP(=O)([O-])[O-])[C@@H](O)C(=O)NCCC(=O)NCCSC(=O)CCC(=O)[O-]>>[NH3+][C@@H](CCOC(=O)CCC(=O)[O-])C(=O)[O-].CC(C)(COP(=O)([O-])OP(=O)([O-])OC[C@H]1O[C@@H](N2C=NC3=C2N=CN=C3N)[C@H](O)[C@@H]1OP(=O)([O-])[O-])[C@@H](O)C(=O)NCCC(=O)NCCS
Status: approved, chemically balanced.
Gene Ontology function: GO:0008899 homoserine O-succinyltransferase activity
Cross-references: EcoCyc HOMSUCTRAN-RXN; MetaCyc HOMSUCTRAN-RXN; KEGG R01777

Enzymes curated in Swiss-Prot (208 proteins, 206 organisms):
- Acinetobacter baylyi (strain ATCC 33305 / BD413 / ADP1): metXS, Homoserine O-succinyltransferase (Q6FEQ3; experimental; PMID:28581482)
- Allochromatium vinosum (strain ATCC 17899 / DSM 180 / NBRC 103801 / NCIMB 10441 / D) (Chromatium vinosum): metAS, Homoserine O-succinyltransferase (D3RNP0; experimental; PMID:28581482)
- Alteromonas mediterranea (strain DSM 17117 / CIP 110805 / LMG 28347 / Deep ecotype): metAS, Homoserine O-succinyltransferase (B4RUL1; experimental; PMID:28581482)
- Bordetella petrii (strain ATCC BAA-461 / DSM 12804 / CCUG 43448 / CIP 107267 / Se-1111R): metXS, Homoserine O-succinyltransferase (A9I0E6; experimental; PMID:28581482)
- Bradyrhizobium japonicum: metAS, Homoserine O-succinyltransferase (A0A1D3PCJ5; experimental; PMID:28581482)
- Brevundimonas diminuta (strain ATCC 11568 / DSM 7234 / NBRC 12697 / NCIMB 9393 / NCTC 8545): metXS, Homoserine O-succinyltransferase (F4QV02; experimental; PMID:28581482)
- Burkholderia thailandensis (strain ATCC 700388 / DSM 13276 / CCUG 48851 / CIP 106301 / E264): metXS, Homoserine O-succinyltransferase (Q2T284; experimental; PMID:28581482)
- Cardiobacterium hominis (strain ATCC 15826 / DSM 8339 / NCTC 10426 / 6573): metAS, Homoserine O-succinyltransferase (C8NA81; experimental; PMID:28581482)
- Comamonas testosteroni (strain DSM 14576 / KF-1) (Pseudomonas testosteroni): metXS, Homoserine O-succinyltransferase (B7X2B6; experimental; PMID:28581482)
- Escherichia coli (strain K12): metAS, Homoserine O-succinyltransferase (P07623; experimental; PMID:10572016, PMID:17302437, PMID:17442255, PMID:28581482)
- Frateuria aurantia (strain ATCC 33424 / DSM 6220 / KCTC 2777 / LMG 1558 / NBRC 3245 / NCIMB 13370) (Acetobacter aurantius): Fraau_1049, Serine O-succinyltransferase (H8L374; experimental; PMID:28581482)
- Halothiobacillus neapolitanus (strain ATCC 23641 / DSM 15147 / CIP 104769 / NCIMB 8539 / c2) (Thiobacillus neapolitanus): metXS, Homoserine O-succinyltransferase (D0L1T6; experimental; PMID:28581482)
- Litchfieldella anticariensis (strain DSM 16096 / CECT 5854 / CIP 108499 / LMG 22089 / FP35) (Halomonas anticariensis): L861_05420, Serine O-succinyltransferase (S2KHP1; experimental; PMID:28581482); metXS, Homoserine O-succinyltransferase (S2L5R8; experimental; PMID:28581482)
- Methylobacter tundripaludum (strain ATCC BAA-1195 / DSM 17260 / SV96): metAS, Homoserine O-succinyltransferase (G3ISL7; experimental; PMID:28581482)
- Methylococcus capsulatus (strain ATCC 33009 / NCIMB 11132 / Bath): metAS, Homoserine O-succinyltransferase (Q606Y5; experimental; PMID:28581482)
- Methylorubrum extorquens (strain DSM 6343 / CIP 106787 / DM4) (Methylobacterium extorquens): metAS, Homoserine O-succinyltransferase (C7C8V4; experimental; PMID:28581482)
- Neisseria gonorrhoeae: metXS, Homoserine O-succinyltransferase (A0A0I9QGZ7; experimental; PMID:28581482)
- Nitrosococcus oceani (strain ATCC 19707 / BCRC 17464 / JCM 30415 / NCIMB 11848 / C-107): metAS, Homoserine O-succinyltransferase (Q3J7P0; experimental; PMID:28581482)
- Pelagibacterium halotolerans (strain DSM 22347 / JCM 15775 / CGMCC 1.7692 / B2): metAS, Homoserine O-succinyltransferase (G4RES5; experimental; PMID:28581482)
- Pseudoalteromonas atlantica (strain T6c / ATCC BAA-1087): metAS, Homoserine O-succinyltransferase (Q15RG1; experimental; PMID:28581482)
- Pseudoalteromonas translucida (strain TAC 125): metAS, Homoserine O-succinyltransferase (Q3IHM8; experimental; PMID:28581482)
- Pseudomonas aeruginosa (strain ATCC 15692 / DSM 22644 / CIP 104116 / JCM 14847 / LMG 12228 / 1C / PRS 101 / PAO1): metXS, Homoserine O-succinyltransferase (P57714; experimental; PMID:28581482)
- Pseudomonas putida (strain ATCC 47054 / DSM 6125 / CFBP 8728 / NCIMB 11950 / KT2440): metXS, Homoserine O-succinyltransferase (Q88CT3; experimental; PMID:28581482)
- Pseudomonas syringae pv. syringae (strain B728a): metXS, Homoserine O-succinyltransferase (Q4ZZ78; experimental; PMID:28581482)
- Rhodopseudomonas palustris: metAS, Homoserine O-succinyltransferase (A0A1D3PCI9; experimental; PMID:28581482)
- Shewanella baltica (strain OS185): metAS, Homoserine O-succinyltransferase (A6WLE9; experimental; PMID:28581482)
- Stenotrophomonas maltophilia (Pseudomonas maltophilia) (Xanthomonas maltophilia): Serine O-succinyltransferase (A0A0I9RJ56; experimental; PMID:28581482)
- Thioalkalivibrio nitratireducens (strain DSM 14787 / UNIQEM 213 / ALEN2): metAS, Homoserine O-succinyltransferase (L0E1U3; experimental; PMID:28581482)
- Thiobacillus denitrificans (strain ATCC 25259 / T1): metAS, Homoserine O-succinyltransferase (Q3SM51; experimental; PMID:28581482)
- Thiothrix nivea (strain ATCC 35100 / DSM 5205 / JP2): metAS, Homoserine O-succinyltransferase (I3BN39; experimental; PMID:28581482)
- Xanthomonas campestris pv. campestris (strain ATCC 33913 / DSM 3586 / NCPPB 528 / LMG 568 / P 25): metXS, Homoserine O-succinyltransferase (Q8P6V8; experimental; PMID:28581482); XCC2228, Serine O-succinyltransferase (Q8P8L2; experimental; PMID:28581482)
- Acidithiobacillus ferrooxidans (strain ATCC 23270 / DSM 14882 / CIP 104768 / NCIMB 8455) (Ferrobacillus ferrooxidans (strain ATCC 23270)): metXS, Homoserine O-succinyltransferase (B7J437; by sequence model)
- Acidithiobacillus ferrooxidans (strain ATCC 53993 / BNL-5-31) (Leptospirillum ferrooxidans (ATCC 53993)): metXS, Homoserine O-succinyltransferase (B5ELV1; by sequence model)
- Acinetobacter baumannii (strain AB0057): metXS, Homoserine O-succinyltransferase (B7I4X4; by sequence model)
- Acinetobacter baumannii (strain AB307-0294): metXS, Homoserine O-succinyltransferase (B7H098; by sequence model)
- Acinetobacter baumannii (strain ACICU): metXS, Homoserine O-succinyltransferase (B2I3B6; by sequence model)
- Acinetobacter baumannii (strain ATCC 17978 / DSM 105126 / CIP 53.77 / LMG 1025 / NCDC KC755 / 5377): metXS, Homoserine O-succinyltransferase (A3M1Y2; by sequence model)
- Acinetobacter baumannii (strain AYE): metXS, Homoserine O-succinyltransferase (B0V4S0; by sequence model)
- Acinetobacter baumannii (strain SDF): metXS, Homoserine O-succinyltransferase (B0VL51; by sequence model)
- Aeromonas hydrophila subsp. hydrophila (strain ATCC 7966 / DSM 30187 / BCRC 13018 / CCUG 14551 / JCM 1027 / KCTC 2358 / NCIMB 9240 / NCTC 8049): metAS, Homoserine O-succinyltransferase (A0KFJ6; by sequence model)
- Aeromonas salmonicida (strain A449): metAS, Homoserine O-succinyltransferase (A4SRY4; by sequence model)
- Aliivibrio fischeri (strain MJ11) (Vibrio fischeri): metAS, Homoserine O-succinyltransferase (B5FA49; by sequence model)
- Aliivibrio salmonicida (strain LFI1238) (Vibrio salmonicida (strain LFI1238)): metAS, Homoserine O-succinyltransferase (B6EKK3; by sequence model)
- Alkalilimnicola ehrlichii (strain ATCC BAA-1101 / DSM 17681 / MLHE-1): metXS, Homoserine O-succinyltransferase (Q0ABU4; by sequence model)
- Aromatoleum aromaticum (strain DSM 19018 / LMG 30748 / EbN1) (Azoarcus sp. (strain EbN1)): metXS, Homoserine O-succinyltransferase (Q5P4R1; by sequence model)
- Azoarcus olearius: metXS, Homoserine O-succinyltransferase (A1KCN1; by sequence model)
- Azotobacter vinelandii (strain DJ / ATCC BAA-1303): metXS, Homoserine O-succinyltransferase (C1DI67; by sequence model)
- Blochmanniella pennsylvanica (strain BPEN): metAS, Homoserine O-succinyltransferase (Q491U9; by sequence model)
- Bordetella avium (strain 197N): metXS, Homoserine O-succinyltransferase (Q2KU63; by sequence model)
- Bordetella bronchiseptica (strain ATCC BAA-588 / NCTC 13252 / RB50) (Alcaligenes bronchisepticus): metXS, Homoserine O-succinyltransferase (Q7WES8; by sequence model)
- Bordetella parapertussis (strain 12822 / ATCC BAA-587 / NCTC 13253): metXS, Homoserine O-succinyltransferase (Q7W3F8; by sequence model)
- Bordetella pertussis (strain Tohama I / ATCC BAA-589 / NCTC 13251): metXS, Homoserine O-succinyltransferase (Q7W0P6; by sequence model)
- Burkholderia ambifaria (strain ATCC BAA-244 / DSM 16087 / CCUG 44356 / LMG 19182 / AMMD) (Burkholderia cepacia (strain AMMD)): metXS, Homoserine O-succinyltransferase (Q0BAW3; by sequence model)
- Burkholderia ambifaria (strain MC40-6): metXS, Homoserine O-succinyltransferase (B1YPU9; by sequence model)
- Burkholderia cenocepacia (strain ATCC BAA-245 / DSM 16553 / LMG 16656 / NCTC 13227 / J2315 / CF5610) (Burkholderia cepacia (strain J2315)): metXS, Homoserine O-succinyltransferase (B4E7Y5; by sequence model)
- Burkholderia cenocepacia (strain HI2424): metXS, Homoserine O-succinyltransferase (A0KBH0; by sequence model)
- Burkholderia lata (strain ATCC 17760 / DSM 23089 / LMG 22485 / NCIMB 9086 / R18194 / 383): metXS, Homoserine O-succinyltransferase (Q39BX2; by sequence model)
- Burkholderia mallei (strain ATCC 23344): metXS, Homoserine O-succinyltransferase (Q62F07; by sequence model)
- Burkholderia mallei (strain NCTC 10229): metXS, Homoserine O-succinyltransferase (A2S877; by sequence model)
- Burkholderia mallei (strain NCTC 10247): metXS, Homoserine O-succinyltransferase (A3MRS1; by sequence model)
- Burkholderia mallei (strain SAVP1): metXS, Homoserine O-succinyltransferase (A1V7J8; by sequence model)
- Burkholderia multivorans (strain ATCC 17616 / 249): metXS, Homoserine O-succinyltransferase (A9AC42; by sequence model)
- Burkholderia orbicola (strain AU 1054): metXS, Homoserine O-succinyltransferase (Q1BSM1; by sequence model)
- Burkholderia orbicola (strain MC0-3): metXS, Homoserine O-succinyltransferase (B1K0G8; by sequence model)
- Burkholderia pseudomallei (strain 1106a): metXS, Homoserine O-succinyltransferase (A3NQ54; by sequence model)
- Burkholderia pseudomallei (strain 1710b): metXS, Homoserine O-succinyltransferase (Q3JXB2; by sequence model)
- Burkholderia pseudomallei (strain 668): metXS, Homoserine O-succinyltransferase (A3N4G4; by sequence model)
- Burkholderia pseudomallei (strain K96243): metXS, Homoserine O-succinyltransferase (Q63YJ0; by sequence model)
- Burkholderia vietnamiensis (strain G4 / LMG 22486) (Burkholderia cepacia (strain R1808)): metXS, Homoserine O-succinyltransferase (A4JIS1; by sequence model)
- Cellvibrio japonicus (strain Ueda107) (Pseudomonas fluorescens subsp. cellulosa): metXS, Homoserine O-succinyltransferase (B3PFK3; by sequence model)
- Chromobacterium violaceum (strain ATCC 12472 / DSM 30191 / JCM 1249 / CCUG 213 / NBRC 12614 / NCIMB 9131 / NCTC 9757 / MK): metXS, Homoserine O-succinyltransferase (Q7NZY3; by sequence model)
- Citrobacter koseri (strain ATCC BAA-895 / CDC 4225-83 / SGSC4696): metAS, Homoserine O-succinyltransferase (A8ANC0; by sequence model)
- Cronobacter sakazakii (strain ATCC BAA-894) (Enterobacter sakazakii): metAS, Homoserine O-succinyltransferase (A7MPD4; by sequence model)
- Cupriavidus metallidurans (strain ATCC 43123 / DSM 2839 / NBRC 102507 / CH34) (Ralstonia metallidurans): metXS, Homoserine O-succinyltransferase (Q1LS47; by sequence model)
- Cupriavidus necator (strain ATCC 17699 / DSM 428 / KCTC 22496 / NCIMB 10442 / H16 / Stanier 337) (Ralstonia eutropha): metXS, Homoserine O-succinyltransferase (Q0KF58; by sequence model)
- Cupriavidus pinatubonensis (strain JMP 134 / LMG 1197) (Cupriavidus necator (strain JMP 134)): metXS, Homoserine O-succinyltransferase (Q476W5; by sequence model)
- Cupriavidus taiwanensis (strain DSM 17343 / BCRC 17206 / CCUG 44338 / CIP 107171 / LMG 19424 / R1) (Ralstonia taiwanensis (strain LMG 19424)): metXS, Homoserine O-succinyltransferase (B2AGC8; by sequence model)
- Dechloromonas aromatica (strain RCB): metXS, Homoserine O-succinyltransferase (Q47JU2; by sequence model)
- Ectopseudomonas mendocina (strain ymp) (Pseudomonas mendocina): metXS, Homoserine O-succinyltransferase (A4XZY6; by sequence model)
- Edwardsiella ictaluri (strain 93-146): metAS, Homoserine O-succinyltransferase (C5BF07; by sequence model)
- Enterobacter sp. (strain 638): metAS, Homoserine O-succinyltransferase (A4W5C7; by sequence model)
- Erwinia tasmaniensis (strain DSM 17950 / CFBP 7177 / CIP 109463 / NCPPB 4357 / Et1/99): metAS, Homoserine O-succinyltransferase (B2VK85; by sequence model)
- Escherichia coli (strain 55989 / EAEC): metAS, Homoserine O-succinyltransferase (B7LAV1; by sequence model)
- Escherichia coli (strain ATCC 8739 / DSM 1576 / NBRC 3972 / NCIMB 8545 / WDCM 00012 / Crooks): metAS, Homoserine O-succinyltransferase (B1IUN9; by sequence model)
- Escherichia coli (strain K12 / DH10B): metAS, Homoserine O-succinyltransferase (B1XC12; by sequence model)
- Escherichia coli (strain K12 / MC4100 / BW2952): metAS, Homoserine O-succinyltransferase (C5A0V0; by sequence model)
- Escherichia coli (strain SE11): metAS, Homoserine O-succinyltransferase (B6I5M1; by sequence model)
- Escherichia coli (strain SMS-3-5 / SECEC): metAS, Homoserine O-succinyltransferase (B1LPH0; by sequence model)
- Escherichia coli (strain UTI89 / UPEC): metAS, Homoserine O-succinyltransferase (Q1R3T4; by sequence model)
- Escherichia coli O127:H6 (strain E2348/69 / EPEC): metAS, Homoserine O-succinyltransferase (B7UPG4; by sequence model)
- Escherichia coli O139:H28 (strain E24377A / ETEC): metAS, Homoserine O-succinyltransferase (A7ZUM6; by sequence model)
- Escherichia coli O157:H7: metAS, Homoserine O-succinyltransferase (Q8X610; by sequence model)
- Escherichia coli O157:H7 (strain EC4115 / EHEC): metAS, Homoserine O-succinyltransferase (B5Z0A5; by sequence model)
- Escherichia coli O17:K52:H18 (strain UMN026 / ExPEC): metAS, Homoserine O-succinyltransferase (B7NFU9; by sequence model)
- Escherichia coli O1:K1 / APEC: metAS, Homoserine O-succinyltransferase (A1AII3; by sequence model)
- Escherichia coli O45:K1 (strain S88 / ExPEC): metAS, Homoserine O-succinyltransferase (B7MIZ5; by sequence model)
- Escherichia coli O6:H1 (strain CFT073 / ATCC 700928 / UPEC): metAS, Homoserine O-succinyltransferase (Q8FB64; by sequence model)
- Escherichia coli O6:K15:H31 (strain 536 / UPEC): metAS, Homoserine O-succinyltransferase (Q0TA56; by sequence model)
- Escherichia coli O7:K1 (strain IAI39 / ExPEC): metAS, Homoserine O-succinyltransferase (B7NRU2; by sequence model)
- Escherichia coli O8 (strain IAI1): metAS, Homoserine O-succinyltransferase (B7M7R7; by sequence model)
- Escherichia coli O81 (strain ED1a): metAS, Homoserine O-succinyltransferase (B7MRD7; by sequence model)
- Escherichia coli O9:H4 (strain HS): metAS, Homoserine O-succinyltransferase (A8A7A9; by sequence model)
- Escherichia fergusonii (strain ATCC 35469 / DSM 13698 / CCUG 18766 / IAM 14443 / JCM 21226 / LMG 7866 / NBRC 102419 / NCTC 12128 / CDC 0568-73): metAS, Homoserine O-succinyltransferase (B7LKA1; by sequence model)
- Hahella chejuensis (strain KCTC 2396): metXS, Homoserine O-succinyltransferase (Q2S8M0; by sequence model)
- Halorhodospira halophila (strain DSM 244 / SL1) (Ectothiorhodospira halophila (strain DSM 244 / SL1)): metXS, Homoserine O-succinyltransferase (A1WVL3; by sequence model)
- Herminiimonas arsenicoxydans: metXS, Homoserine O-succinyltransferase (A4G1K0; by sequence model)
- Hydrogenovibrio crunogenus (strain DSM 25203 / XCL-2) (Thiomicrospira crunogena): metXS, Homoserine O-succinyltransferase (Q31EJ2; by sequence model)
- Janthinobacterium sp. (strain Marseille) (Minibacterium massiliensis): metXS, Homoserine O-succinyltransferase (A6SUC4; by sequence model)
- Klebsiella pneumoniae subsp. pneumoniae (strain ATCC 700721 / MGH 78578): metAS, Homoserine O-succinyltransferase (A6TGR5; by sequence model)
- Klebsiella variicola (strain 342) (Klebsiella pneumoniae): metAS, Homoserine O-succinyltransferase (B5XYD0; by sequence model)
- Laribacter hongkongensis (strain HLHK9): metXS, Homoserine O-succinyltransferase (C1D4Z8; by sequence model)
- Leptothrix cholodnii (strain ATCC 51168 / LMG 8142 / SP-6) (Leptothrix discophora (strain SP-6)): metXS, Homoserine O-succinyltransferase (B1XW69; by sequence model)
- Magnetococcus marinus (strain ATCC BAA-1437 / JCM 17883 / MC-1): metXS, Homoserine O-succinyltransferase (A0LCI7; by sequence model)
- Marinobacter nauticus (strain ATCC 700491 / DSM 11845 / VT8) (Marinobacter aquaeolei): metXS, Homoserine O-succinyltransferase (A1TY14; by sequence model)
- Marinomonas sp. (strain MWYL1): metXS, Homoserine O-succinyltransferase (A6W3E8; by sequence model)
- Methylibium petroleiphilum (strain ATCC BAA-1232 / LMG 22953 / PM1): metXS, Homoserine O-succinyltransferase (A2SLU8; by sequence model)
- Neisseria gonorrhoeae (strain ATCC 700825 / FA 1090): metXS, Homoserine O-succinyltransferase (Q5F858; by sequence model)
- Neisseria meningitidis serogroup A / serotype 4A (strain DSM 15465 / Z2491): metXS, Homoserine O-succinyltransferase (Q9JUT9; by sequence model)
- Neisseria meningitidis serogroup B (strain ATCC BAA-335 / MC58): metXS, Homoserine O-succinyltransferase (Q9JZQ5; by sequence model)
- Nitrosomonas europaea (strain ATCC 19718 / CIP 103999 / KCTC 2705 / NBRC 14298): metXS, Homoserine O-succinyltransferase (Q81ZZ5; by sequence model)
- Nitrosomonas eutropha (strain DSM 101675 / C91 / Nm57): metXS, Homoserine O-succinyltransferase (Q0AIM3; by sequence model)
- Nitrosospira multiformis (strain ATCC 25196 / NCIMB 11849 / C 71): metXS, Homoserine O-succinyltransferase (Q2YCJ2; by sequence model)
- Nocardioides sp. (strain ATCC BAA-499 / JS614): metXS, Homoserine O-succinyltransferase (A1SMU5; by sequence model)
- Paraburkholderia phymatum (strain DSM 17167 / CIP 108236 / LMG 21445 / STM815) (Burkholderia phymatum): metXS, Homoserine O-succinyltransferase (B2JJW9; by sequence model)
- Paraburkholderia phytofirmans (strain DSM 17436 / LMG 22146 / PsJN) (Burkholderia phytofirmans): metXS, Homoserine O-succinyltransferase (B2T1N1; by sequence model)
- Paraburkholderia xenovorans (strain LB400): metXS, Homoserine O-succinyltransferase (Q146X7; by sequence model)
- Pectobacterium atrosepticum (strain SCRI 1043 / ATCC BAA-672) (Erwinia carotovora subsp. atroseptica): metAS, Homoserine O-succinyltransferase (Q6D009; by sequence model)
- Pectobacterium carotovorum subsp. carotovorum (strain PC1): metAS, Homoserine O-succinyltransferase (C6DFQ6; by sequence model)
- Photobacterium profundum (strain SS9): metAS, Homoserine O-succinyltransferase (Q6LV74; by sequence model)
- Photorhabdus laumondii subsp. laumondii (strain DSM 15139 / CIP 105565 / TT01) (Photorhabdus luminescens subsp. laumondii): metAS, Homoserine O-succinyltransferase (Q7MZ97; by sequence model)
- Proteus mirabilis (strain HI4320): metAS, Homoserine O-succinyltransferase (B4EYS9; by sequence model)
- Pseudomonas aeruginosa (strain LESB58): metXS, Homoserine O-succinyltransferase (B7V3X6; by sequence model)
- Pseudomonas aeruginosa (strain UCBPP-PA14): metXS, Homoserine O-succinyltransferase (Q02U23; by sequence model)
- Pseudomonas entomophila (strain DSM 28517 / CCUG 61470 / CECT 7985 / L48): metXS, Homoserine O-succinyltransferase (Q1IGC6; by sequence model)
- Pseudomonas fluorescens (strain ATCC BAA-477 / NRRL B-23932 / Pf-5): metXS, Homoserine O-succinyltransferase (Q4K4D3; by sequence model)
- Pseudomonas fluorescens (strain Pf0-1): metXS, Homoserine O-succinyltransferase (Q3K594; by sequence model)
- Pseudomonas fluorescens (strain SBW25): metXS, Homoserine O-succinyltransferase (C3K3L0; by sequence model)
- Pseudomonas paraeruginosa (strain DSM 24068 / PA7) (Pseudomonas aeruginosa (strain PA7)): metXS, Homoserine O-succinyltransferase (A6UYJ9; by sequence model)
- Pseudomonas putida (strain ATCC 700007 / DSM 6899 / JCM 31910 / BCRC 17059 / LMG 24140 / F1): metXS, Homoserine O-succinyltransferase (A5WAD0; by sequence model)
- Pseudomonas putida (strain GB-1): metXS, Homoserine O-succinyltransferase (B0KN51; by sequence model)
- Pseudomonas putida (strain W619): metXS, Homoserine O-succinyltransferase (B1J2H5; by sequence model)
- Pseudomonas savastanoi pv. phaseolicola (strain 1448A / Race 6) (Pseudomonas syringae pv. phaseolicola (strain 1448A / Race 6)): metXS, Homoserine O-succinyltransferase (Q48PA1; by sequence model)
- Pseudomonas syringae pv. tomato (strain ATCC BAA-871 / DC3000): metXS, Homoserine O-succinyltransferase (Q87V90; by sequence model)
- Psychrobacter arcticus (strain DSM 17307 / VKM B-2377 / 273-4): metXS, Homoserine O-succinyltransferase (Q4FUR4; by sequence model)
- Psychromonas ingrahamii (strain DSM 17664 / CCUG 51855 / 37): metAS, Homoserine O-succinyltransferase (A1SR71; by sequence model)
- Ralstonia nicotianae (strain ATCC BAA-1114 / GMI1000) (Ralstonia solanacearum): metXS, Homoserine O-succinyltransferase (Q8Y3F3; by sequence model)
- Ralstonia pickettii (strain 12J): metXS, Homoserine O-succinyltransferase (B2U7Y8; by sequence model)
- Saccharophagus degradans (strain 2-40 / ATCC 43961 / DSM 17024): metXS, Homoserine O-succinyltransferase (Q21EI0; by sequence model)
- Salmonella agona (strain SL483): metAS, Homoserine O-succinyltransferase (B5F1J1; by sequence model)
- Salmonella arizonae (strain ATCC BAA-731 / CDC346-86 / RSK2980): metAS, Homoserine O-succinyltransferase (A9MHC0; by sequence model)
- Salmonella choleraesuis (strain SC-B67): metAS, Homoserine O-succinyltransferase (Q57H45; by sequence model)
- Salmonella dublin (strain CT_02021853): metAS, Homoserine O-succinyltransferase (B5FQM3; by sequence model)
- Salmonella enteritidis PT4 (strain P125109): metAS, Homoserine O-succinyltransferase (B5QYG3; by sequence model)
- Salmonella gallinarum (strain 287/91 / NCTC 13346): metAS, Homoserine O-succinyltransferase (B5R7Q1; by sequence model)
- Salmonella heidelberg (strain SL476): metAS, Homoserine O-succinyltransferase (B4TDF7; by sequence model)
- Salmonella newport (strain SL254): metAS, Homoserine O-succinyltransferase (B4T110; by sequence model)
- Salmonella paratyphi A (strain AKU_12601): metAS, Homoserine O-succinyltransferase (B5BJS7; by sequence model)
- Salmonella paratyphi A (strain ATCC 9150 / SARB42): metAS, Homoserine O-succinyltransferase (Q5PKY6; by sequence model)
- Salmonella paratyphi B (strain ATCC BAA-1250 / SPB7): metAS, Homoserine O-succinyltransferase (A9N0M3; by sequence model)
- Salmonella paratyphi C (strain RKS4594): metAS, Homoserine O-succinyltransferase (C0Q486; by sequence model)
- Salmonella schwarzengrund (strain CVM19633): metAS, Homoserine O-succinyltransferase (B4TQL9; by sequence model)
- Salmonella typhi: metAS, Homoserine O-succinyltransferase (Q8Z1W1; by sequence model)
- Salmonella typhimurium (strain LT2 / SGSC1412 / ATCC 700720): metAS, Homoserine O-succinyltransferase (P37413; by sequence model)
- Serratia proteamaculans (strain 568): metAS, Homoserine O-succinyltransferase (A8GKF8; by sequence model)
- Shewanella amazonensis (strain ATCC BAA-1098 / SB2B): metAS, Homoserine O-succinyltransferase (A1S5C5; by sequence model)
- Shewanella baltica (strain OS155 / ATCC BAA-1091): metAS, Homoserine O-succinyltransferase (A3D2P8; by sequence model)
- Shewanella baltica (strain OS195): metAS, Homoserine O-succinyltransferase (A9KVF7; by sequence model)
- Shewanella baltica (strain OS223): metAS, Homoserine O-succinyltransferase (B8E7M2; by sequence model)
- Shewanella denitrificans (strain OS217 / ATCC BAA-1090 / DSM 15013): metAS, Homoserine O-succinyltransferase (Q12L09; by sequence model)
- Shewanella frigidimarina (strain NCIMB 400): metAS, Homoserine O-succinyltransferase (Q084X6; by sequence model)
- Shewanella halifaxensis (strain HAW-EB4): metAS, Homoserine O-succinyltransferase (B0TMS3; by sequence model)
- Shewanella loihica (strain ATCC BAA-1088 / PV-4): metAS, Homoserine O-succinyltransferase (A3QG19; by sequence model)
- Shewanella oneidensis (strain ATCC 700550 / JCM 31522 / CIP 106686 / LMG 19005 / NCIMB 14063 / MR-1): metAS, Homoserine O-succinyltransferase (Q8EGC8; by sequence model)
- Shewanella pealeana (strain ATCC 700345 / ANG-SQ1): metAS, Homoserine O-succinyltransferase (A8H6B7; by sequence model)
- Shewanella piezotolerans (strain WP3 / JCM 13877): metAS, Homoserine O-succinyltransferase (B8CRT5; by sequence model)
- Shewanella putrefaciens (strain CN-32 / ATCC BAA-453): metAS, Homoserine O-succinyltransferase (A4Y589; by sequence model)
- Shewanella sediminis (strain HAW-EB3): metAS, Homoserine O-succinyltransferase (A8FTB0; by sequence model)
- Shewanella sp. (strain ANA-3): metAS, Homoserine O-succinyltransferase (A0KYY0; by sequence model)
- Shewanella sp. (strain MR-4): metAS, Homoserine O-succinyltransferase (Q0HGZ8; by sequence model)
- Shewanella sp. (strain MR-7): metAS, Homoserine O-succinyltransferase (Q0HTA5; by sequence model)
- Shewanella sp. (strain W3-18-1): metAS, Homoserine O-succinyltransferase (A1RLI0; by sequence model)
- Shewanella woodyi (strain ATCC 51908 / MS32): metAS, Homoserine O-succinyltransferase (B1KMU6; by sequence model)
- Shigella boydii serotype 18 (strain CDC 3083-94 / BS512): metAS, Homoserine O-succinyltransferase (B2TWJ5; by sequence model)
- Shigella boydii serotype 4 (strain Sb227): metAS, Homoserine O-succinyltransferase (Q31TY9; by sequence model)
- Shigella dysenteriae serotype 1 (strain Sd197): metAS, Homoserine O-succinyltransferase (Q328N3; by sequence model)
- Shigella flexneri serotype 5b (strain 8401): metAS, Homoserine O-succinyltransferase (Q0SXZ2; by sequence model)
- Shigella sonnei (strain Ss046): metAS, Homoserine O-succinyltransferase (Q3YUX6; by sequence model)
- Stutzerimonas stutzeri (strain A1501) (Pseudomonas stutzeri): metXS, Homoserine O-succinyltransferase (A4VRJ2; by sequence model)
- Teredinibacter turnerae (strain ATCC 39867 / T7901): metXS, Homoserine O-succinyltransferase (C5BLJ8; by sequence model)
- Tolumonas auensis (strain DSM 9187 / NBRC 110442 / TA 4): metAS, Homoserine O-succinyltransferase (C4L881; by sequence model)
- Vibrio atlanticus (strain LGP32) (Vibrio splendidus (strain Mel32)): metAS, Homoserine O-succinyltransferase (B7VPB2; by sequence model)
- Vibrio campbellii (strain ATCC BAA-1116): metAS, Homoserine O-succinyltransferase (A7N0F0; by sequence model)
- Vibrio cholerae serotype O1 (strain ATCC 39315 / El Tor Inaba N16961): metAS, Homoserine O-succinyltransferase (Q9KRM5; by sequence model)
- Vibrio parahaemolyticus serotype O3:K6 (strain RIMD 2210633): metAS, Homoserine O-succinyltransferase (Q87NW7; by sequence model)
- Vibrio vulnificus (strain CMCP6): metAS, Homoserine O-succinyltransferase (Q8D937; by sequence model)
- Vibrio vulnificus (strain YJ016): metAS, Homoserine O-succinyltransferase (Q7MLD5; by sequence model)
- Yersinia enterocolitica serotype O:8 / biotype 1B (strain NCTC 13174 / 8081): metAS, Homoserine O-succinyltransferase (A1JRX9; by sequence model)
- Yersinia pestis: metAS, Homoserine O-succinyltransferase (Q8ZAR4; by sequence model)
- Yersinia pestis (strain Pestoides F): metAS, Homoserine O-succinyltransferase (A4TH30; by sequence model)
- Yersinia pestis bv. Antiqua (strain Angola): metAS, Homoserine O-succinyltransferase (A9R941; by sequence model)
- Yersinia pestis bv. Antiqua (strain Antiqua): metAS, Homoserine O-succinyltransferase (Q1CC38; by sequence model)
- Yersinia pestis bv. Antiqua (strain Nepal516): metAS, Homoserine O-succinyltransferase (Q1CNT5; by sequence model)
- Yersinia pseudotuberculosis serotype I (strain IP32953): metAS, Homoserine O-succinyltransferase (Q664W1; by sequence model)
- Yersinia pseudotuberculosis serotype IB (strain PB1/+): metAS, Homoserine O-succinyltransferase (B2K4Z5; by sequence model)
- Yersinia pseudotuberculosis serotype O:1b (strain IP 31758): metAS, Homoserine O-succinyltransferase (A7FDF8; by sequence model)
- Yersinia pseudotuberculosis serotype O:3 (strain YPIII): metAS, Homoserine O-succinyltransferase (B1JJL9; by sequence model)

Literature: PMID:10572016, PMID:28581482, PMID:17442255
